Pathway: NAD(+) biosynthesis
Organism: Burkholderia pseudomallei (strain 1106a)

Class: Cofactor biosynthesis

Sub-pathway: NAD(+) from deamido-NAD(+) (ammonia route)
Step 1 of 1: NH(3)-dependent NAD(+) synthetase, gene nadE (BURPS1106A_A2006), UniProt A3P6S9, EC 6.3.1.5
  deamido-NAD(+) + NH4(+) + ATP = AMP + diphosphate + NAD(+) + H(+) [RHEA:21188]
  Evidence for the pathway: by sequence model

Sub-pathway: iminoaspartate from L-aspartate (dehydrogenase route)
Step 1 of 1: L-aspartate dehydrogenase, gene nadX (BURPS1106A_A1241), UniProt A3P4L6, EC 1.4.1.21
  L-aspartate + NADP(+) + H2O = oxaloacetate + NH4(+) + NADPH + H(+) [RHEA:11784]
  L-aspartate + NAD(+) + H2O = oxaloacetate + NH4(+) + NADH + H(+) [RHEA:11788]
  Evidence for the pathway: by sequence model

Sub-pathway: quinolinate from L-kynurenine
Step 2 of 3: Kynureninase, gene kynU (BURPS1106A_0896), UniProt A3NS56, EC 3.7.1.3
  L-kynurenine + H2O = anthranilate + L-alanine + H(+) [RHEA:16813]
  3-hydroxy-L-kynurenine + H2O = 3-hydroxyanthranilate + L-alanine + H(+) [RHEA:25143]
  Cofactors: pyridoxal 5'-phosphate
  Evidence for the pathway: by sequence model

Sub-pathway: quinolinate from iminoaspartate
Step 1 of 1: Quinolinate synthase, gene nadA (BURPS1106A_0978), UniProt A3NSD8, EC 2.5.1.72
  iminosuccinate + dihydroxyacetone phosphate => quinolinate + phosphate + 2 H2O + H(+) [RHEA:25888]
  Cofactors: [4Fe-4S] cluster
  Location: Cytoplasm
  Function: Catalyzes the condensation of iminoaspartate with dihydroxyacetone phosphate to form quinolinate.
  Evidence for the pathway: by sequence model
